ttk (ZFIN:ZDB-GENE-030123-1)
Organism: Danio rerio
Type: Gene Ontology causal activity model

Annotated activities:
- ttk acts causally upstream of or within anatomical structure homeostasis [mutant phenotype: PMID 18701543]
- ttk acts causally upstream of or within fin regeneration [mutant phenotype: PMID 12399306, PMID 18701543]
- ttk acts causally upstream of or within female meiosis chromosome segregation [mutant phenotype: PMID 15231734]
- ttk acts causally upstream of or within male meiosis chromosome segregation [mutant phenotype: PMID 15231734]
- ttk acts causally upstream of or within mitotic spindle assembly checkpoint signaling [mutant phenotype: PMID 15231734]